Category: Granulomatous Disease, Chronic, X-Linked
Organism: Homo sapiens
Source: DisGeNet, disease

Members (3):
CYBA, CYBB, G6PD